Pathway figure: Nucleic Acid Sensing in the Tumor Vasculature
Paper: Nucleic Acid Sensing in the Tumor Vasculature. Adrian M. Baris, et al. Cancers (Basel). 2021 Sep;13(17):4452. PMC8431390, F1
Candidate Homo sapiens genes, from OCR of the figure and alias matching: MAVS, CGAS, TREX1

Caption: Nucleic acid sensors in endothelial cells. RNA sensors RIG-I/MDA5 respond to exogenous RNA and lead to a type I interferon response via the MAVS pathway in ECs. Conversely, TREX1 degrades ssDNA or dsDNA in the cytosol, thereby preventing activation of the cGAS-STING pathway that activates type I interferons. Activation of the RIG-I pathway or inhibition of the TREX1 pathway will inhibit tumor angiogenesis by upregulating interferon responses.
